MNXR183926: ent-sandaracopimaradiene 3-hydroxylase

Reaction: ent-sandaracopimaradien-3beta-ol (MNXM145668) + Flavin (MNXM729101) + H2O (WATER) = Reduced flavin (MNXM728242) + O2 (MNXM735438) + ent-sandaracopimara-8(14),15-diene (MNXM736447)
Not balanced or not checked.
EC numbers: 1.14.14.70 (ent-sandaracopimaradiene 3-hydroxylase)

The same reaction in each source database:
- ModelSEED rxn41234: O2 + (+)-Sandaracopimaradiene + Reduced flavin = H2O + H+ + Flavin + 3alpha-hydroxy-ent-sandaracopimardiene
